Relations of Homo sapiens ZNF564 in Comparative Toxicogenomics Database, through Pathway Commons
This database curates links between chemicals and genes. Its gene-to-gene pairs are inferred by rule, often only because both genes are linked to the same chemical, so the cited papers may not show a direct effect.

ZNF564 has its expression controlled by INS [PMID 28628672]; NOG [PMID 27188386].
ZNF564 is affected by 3-isobutyl-1-methyl-7H-xanthine [PMID 28628672]; benzo[a]pyrene [PMID 27901495]; benzo[e]pyrene [PMID 30157460]; bisphenol A [PMID 31715268]; bisphenol F [PMID 28628672]; copper(II) sulfate [PMID 19549813]; cyclosporin A [PMID 20106945]; dexamethasone [PMID 28628672]; dorsomorphin [PMID 27188386]; ethyl methanesulfonate [PMID 23649840]; formaldehyde [PMID 20655997, 23649840]; indometacin [PMID 28628672]; leflunomide [PMID 28988120]; methapyrilene [PMID 30157460]; methyl methanesulfonate [PMID 23649840]; methylmercury chloride [PMID 28001369]; resorcinol [PMID 22623647]; trichostatin A [PMID 26272509, 27188386]; urethane [PMID 28818685]; valproic acid [PMID 23179753, 25192806, 25979313, 26272509, 27188386, 28001369].